4-hydroxy-tetrahydrodipicolinate reductase
Rhea reaction RHEA:35331 (part 1 of 3)

Enzyme classification: EC 1.17.1.8, 4-hydroxy-tetrahydrodipicolinate reductase
Equation: (S)-2,3,4,5-tetrahydrodipicolinate + NADP(+) + H2O = (2S,4S)-4-hydroxy-2,3,4,5-tetrahydrodipicolinate + NADPH + H(+)
Left side:
- (S)-2,3,4,5-tetrahydrodipicolinate [(S)-2,3,4,5-tetrahydrodipicolinate(2−)]: CHEBI:16845; formula C7H7NO4, charge -2; SMILES O=C([O-])C1=N[C@H](C(=O)[O-])CCC1
- NADP(+) [NADP(3−)]: CHEBI:58349; formula C21H25N7O17P3, charge -3; SMILES NC(=O)c1ccc[n+]([C@@H]2O[C@H](COP(=O)([O-])OP(=O)([O-])OC[C@H]3O[C@@H](n4cnc5c(N)ncnc54)[C@H](OP(=O)([O-])[O-])[C@@H]3O)[C@@H](O)[C@H]2O)c1
- H2O [water]: CHEBI:15377; formula H2O, charge 0; SMILES O
Right side:
- (2S,4S)-4-hydroxy-2,3,4,5-tetrahydrodipicolinate [(2S,4S)-4-hydroxy-2,3,4,5-tetrahydrodipicolinate(2−)]: CHEBI:67139; formula C7H7NO5, charge -2; SMILES O=C([O-])C1=N[C@H](C(=O)[O-])C[C@H](O)C1
- NADPH [NADPH(4−)]: CHEBI:57783; formula C21H26N7O17P3, charge -4; SMILES NC(=O)C1=CN([C@@H]2O[C@H](COP(=O)([O-])OP(=O)([O-])OC[C@H]3O[C@@H](n4cnc5c(N)ncnc54)[C@H](OP(=O)([O-])[O-])[C@@H]3O)[C@@H](O)[C@H]2O)C=CC1
- H(+) [hydron]: CHEBI:15378; formula H, charge 1; SMILES [H+]
Reaction SMILES (left to right): O=C([O-])C1=N[C@H](C(=O)[O-])CCC1.NC(=O)C1=CC=C[N+]([C@@H]2O[C@H](COP(=O)([O-])OP(=O)([O-])OC[C@H]3O[C@@H](N4C=NC5=C4N=CN=C5N)[C@H](OP(=O)([O-])[O-])[C@@H]3O)[C@@H](O)[C@H]2O)=C1.[H]O[H]>>O=C([O-])C1=N[C@H](C(=O)[O-])C[C@H](O)C1.NC(=O)C1=CN([C@@H]2O[C@H](COP(=O)([O-])OP(=O)([O-])OC[C@H]3O[C@@H](N4C=NC5=C4N=CN=C5N)[C@H](OP(=O)([O-])[O-])[C@@H]3O)[C@@H](O)[C@H]2O)C=CC1.[H+]
Status: approved, chemically balanced.
Gene Ontology function: GO:0008839 4-hydroxy-tetrahydrodipicolinate reductase activity
Cross-references: EcoCyc RXN-14014; MetaCyc RXN-14014; KEGG R04199

Enzymes curated in Swiss-Prot (564 proteins, 561 organisms):
- Escherichia coli (strain K12): dapB, 4-hydroxy-tetrahydrodipicolinate reductase (P04036; experimental; PMID:20503968)
- Acaryochloris marina (strain MBIC 11017): dapB, 4-hydroxy-tetrahydrodipicolinate reductase (B0CE31; by sequence model)
- Acidiphilium cryptum (strain JF-5): dapB, 4-hydroxy-tetrahydrodipicolinate reductase (A5FXD9; by sequence model)
- Acinetobacter baumannii (strain AB0057): dapB, 4-hydroxy-tetrahydrodipicolinate reductase (B7I2B0; by sequence model)
- Acinetobacter baumannii (strain AB307-0294): dapB, 4-hydroxy-tetrahydrodipicolinate reductase (B7GV10; by sequence model)
- Acinetobacter baumannii (strain ACICU): dapB, 4-hydroxy-tetrahydrodipicolinate reductase (B2I2G4; by sequence model)
- Acinetobacter baumannii (strain ATCC 17978 / DSM 105126 / CIP 53.77 / LMG 1025 / NCDC KC755 / 5377): dapB, 4-hydroxy-tetrahydrodipicolinate reductase (A3MA87; by sequence model)
- Acinetobacter baumannii (strain AYE): dapB, 4-hydroxy-tetrahydrodipicolinate reductase (B0VA26; by sequence model)
- Acinetobacter baumannii (strain SDF): dapB, 4-hydroxy-tetrahydrodipicolinate reductase (B0VPZ8; by sequence model)
- Acinetobacter baylyi (strain ATCC 33305 / BD413 / ADP1): dapB, 4-hydroxy-tetrahydrodipicolinate reductase (Q6F6R2; by sequence model)
- Actinobacillus pleuropneumoniae serotype 3 (strain JL03): dapB, 4-hydroxy-tetrahydrodipicolinate reductase (B0BNW4; by sequence model)
- Actinobacillus pleuropneumoniae serotype 5b (strain L20): dapB, 4-hydroxy-tetrahydrodipicolinate reductase (A3N048; by sequence model)
- Actinobacillus pleuropneumoniae serotype 7 (strain AP76): dapB, 4-hydroxy-tetrahydrodipicolinate reductase (B3H1A7; by sequence model)
- Actinobacillus succinogenes (strain ATCC 55618 / DSM 22257 / CCUG 43843 / 130Z): dapB, 4-hydroxy-tetrahydrodipicolinate reductase (A6VPE4; by sequence model)
- Aeromonas salmonicida (strain A449): dapB, 4-hydroxy-tetrahydrodipicolinate reductase (A4SLF8; by sequence model)
- Afipia carboxidovorans (strain ATCC 49405 / DSM 1227 / KCTC 32145 / OM5) (Oligotropha carboxidovorans): dapB, 4-hydroxy-tetrahydrodipicolinate reductase (B6JCI8; by sequence model)
- Agrobacterium fabrum (strain C58 / ATCC 33970) (Agrobacterium tumefaciens (strain C58)): dapB, 4-hydroxy-tetrahydrodipicolinate reductase (Q8UIV8; by sequence model)
- Akkermansia muciniphila (strain ATCC BAA-835 / DSM 22959 / JCM 33894 / BCRC 81048 / CCUG 64013 / CIP 107961 / Muc): dapB, 4-hydroxy-tetrahydrodipicolinate reductase (B2UMF1; by sequence model)
- Aliarcobacter butzleri (strain RM4018) (Arcobacter butzleri): dapB, 4-hydroxy-tetrahydrodipicolinate reductase (A8EWI3; by sequence model)
- Aliivibrio fischeri (strain ATCC 700601 / ES114) (Vibrio fischeri): dapB, 4-hydroxy-tetrahydrodipicolinate reductase (Q5E7N0; by sequence model)
- Aliivibrio fischeri (strain MJ11) (Vibrio fischeri): dapB, 4-hydroxy-tetrahydrodipicolinate reductase (B5FA64; by sequence model)
- Aliivibrio salmonicida (strain LFI1238) (Vibrio salmonicida (strain LFI1238)): dapB, 4-hydroxy-tetrahydrodipicolinate reductase (B6ENC8; by sequence model)
- Alkalilimnicola ehrlichii (strain ATCC BAA-1101 / DSM 17681 / MLHE-1): dapB, 4-hydroxy-tetrahydrodipicolinate reductase (Q0A7E5; by sequence model)
- Alkaliphilus metalliredigens (strain QYMF): dapB, 4-hydroxy-tetrahydrodipicolinate reductase (A6TT16; by sequence model)
- Alkaliphilus oremlandii (strain OhILAs) (Clostridium oremlandii (strain OhILAs)): dapB, 4-hydroxy-tetrahydrodipicolinate reductase (A8MF41; by sequence model)
- Anaeromyxobacter dehalogenans (strain 2CP-C): dapB, 4-hydroxy-tetrahydrodipicolinate reductase (Q2IGX0; by sequence model)
- Anaeromyxobacter dehalogenans (strain ATCC BAA-258 / DSM 21875 / 2CP-1): dapB, 4-hydroxy-tetrahydrodipicolinate reductase (B8JAN4; by sequence model)
- Anaeromyxobacter sp. (strain Fw109-5): dapB, 4-hydroxy-tetrahydrodipicolinate reductase (A7H774; by sequence model)
- Anaeromyxobacter sp. (strain K): dapB, 4-hydroxy-tetrahydrodipicolinate reductase (B4UHF2; by sequence model)
- Anaplasma marginale (strain St. Maries): dapB, 4-hydroxy-tetrahydrodipicolinate reductase (Q5PA93; by sequence model)
- Aquifex aeolicus (strain VF5): dapB, 4-hydroxy-tetrahydrodipicolinate reductase (O67061; by sequence model)
- Arabidopsis thaliana (Mouse-ear cress): DAPB1, 4-hydroxy-tetrahydrodipicolinate reductase 1, chloroplastic (O80574); DAPB2, 4-hydroxy-tetrahydrodipicolinate reductase 2, chloroplastic (Q8LB01)
- Archaeoglobus fulgidus (strain ATCC 49558 / DSM 4304 / JCM 9628 / NBRC 100126 / VC-16): dapB, 4-hydroxy-tetrahydrodipicolinate reductase (O29353; by sequence model)
- Aromatoleum aromaticum (strain DSM 19018 / LMG 30748 / EbN1) (Azoarcus sp. (strain EbN1)): dapB, 4-hydroxy-tetrahydrodipicolinate reductase (Q5P1G6; by sequence model)
- Azotobacter vinelandii (strain DJ / ATCC BAA-1303): dapB, 4-hydroxy-tetrahydrodipicolinate reductase (C1DFM1; by sequence model)
- Bacillus anthracis: dapB, 4-hydroxy-tetrahydrodipicolinate reductase (Q81SU0; by sequence model)
- Bacillus anthracis (strain A0248): dapB, 4-hydroxy-tetrahydrodipicolinate reductase (C3P5Q2; by sequence model)
- Bacillus anthracis (strain CDC 684 / NRRL 3495): dapB, 4-hydroxy-tetrahydrodipicolinate reductase (C3L8Q7; by sequence model)
- Bacillus cereus (strain 03BB102): dapB, 4-hydroxy-tetrahydrodipicolinate reductase (C1EN29; by sequence model)
- Bacillus cereus (strain AH187): dapB, 4-hydroxy-tetrahydrodipicolinate reductase (B7HL46; by sequence model)
- Bacillus cereus (strain AH820): dapB, 4-hydroxy-tetrahydrodipicolinate reductase (B7JH17; by sequence model)
- Bacillus cereus (strain ATCC 10987 / NRS 248): dapB, 4-hydroxy-tetrahydrodipicolinate reductase (Q73AW1; by sequence model)
- Bacillus cereus (strain ATCC 14579 / DSM 31 / CCUG 7414 / JCM 2152 / NBRC 15305 / NCIMB 9373 / NCTC 2599 / NRRL B-3711): dapB, 4-hydroxy-tetrahydrodipicolinate reductase (Q81FP4; by sequence model)
- Bacillus cereus (strain B4264): dapB, 4-hydroxy-tetrahydrodipicolinate reductase (B7HHT6; by sequence model)
- Bacillus cereus (strain G9842): dapB, 4-hydroxy-tetrahydrodipicolinate reductase (B7IPB0; by sequence model)
- Bacillus cereus (strain Q1): dapB, 4-hydroxy-tetrahydrodipicolinate reductase (B9IVQ5; by sequence model)
- Bacillus cereus (strain ZK / E33L): dapB, 4-hydroxy-tetrahydrodipicolinate reductase (Q63DK0; by sequence model)
- Bacillus cytotoxicus (strain DSM 22905 / CIP 110041 / 391-98 / NVH 391-98): dapB, 4-hydroxy-tetrahydrodipicolinate reductase (A7GN70; by sequence model)
- Bacillus licheniformis (strain ATCC 14580 / DSM 13 / JCM 2505 / CCUG 7422 / NBRC 12200 / NCIMB 9375 / NCTC 10341 / NRRL NRS-1264 / Gibson 46): dapB, 4-hydroxy-tetrahydrodipicolinate reductase (Q65I50; by sequence model)
- Bacillus mycoides (strain KBAB4) (Bacillus weihenstephanensis): dapB, 4-hydroxy-tetrahydrodipicolinate reductase (A9VME3; by sequence model)
- Bacillus pumilus (strain SAFR-032): dapB, 4-hydroxy-tetrahydrodipicolinate reductase (A8FEI3; by sequence model)
- Bacillus subtilis (strain 168): dapB, 4-hydroxy-tetrahydrodipicolinate reductase (P42976; by sequence model)
- Bacillus thuringiensis (strain Al Hakam): dapB, 4-hydroxy-tetrahydrodipicolinate reductase (A0RBY6; by sequence model)
- Bacillus thuringiensis subsp. konkukian (strain 97-27): dapB, 4-hydroxy-tetrahydrodipicolinate reductase (Q6HL23; by sequence model)
- Bacillus velezensis (strain DSM 23117 / BGSC 10A6 / LMG 26770 / FZB42) (Bacillus amyloliquefaciens subsp. plantarum): dapB, 4-hydroxy-tetrahydrodipicolinate reductase (A7Z600; by sequence model)
- Bartonella bacilliformis (strain ATCC 35685 / KC583 / Herrer 020/F12,63): dapB, 4-hydroxy-tetrahydrodipicolinate reductase (A1UTM3; by sequence model)
- Bartonella henselae (strain ATCC 49882 / DSM 28221 / CCUG 30454 / Houston 1) (Rochalimaea henselae): dapB, 4-hydroxy-tetrahydrodipicolinate reductase (Q6G2G3; by sequence model)
- Bartonella quintana (strain Toulouse) (Rochalimaea quintana): dapB, 4-hydroxy-tetrahydrodipicolinate reductase (Q6FZ13; by sequence model)
- Bartonella tribocorum (strain DSM 28219 / CCUG 45778 / CIP 105476 / IBS 506): dapB, 4-hydroxy-tetrahydrodipicolinate reductase (A9IXE5; by sequence model)
- Bdellovibrio bacteriovorus (strain ATCC 15356 / DSM 50701 / NCIMB 9529 / HD100): dapB, 4-hydroxy-tetrahydrodipicolinate reductase (Q6MRM8; by sequence model)
- Beijerinckia indica subsp. indica (strain ATCC 9039 / DSM 1715 / NCIMB 8712): dapB, 4-hydroxy-tetrahydrodipicolinate reductase (B2IBR8; by sequence model)
- Beutenbergia cavernae (strain ATCC BAA-8 / DSM 12333 / CCUG 43141 / JCM 11478 / NBRC 16432 / NCIMB 13614 / HKI 0122): dapB, 4-hydroxy-tetrahydrodipicolinate reductase (C5BWQ6; by sequence model)
- Bifidobacterium animalis subsp. lactis (strain AD011): dapB, 4-hydroxy-tetrahydrodipicolinate reductase (B8DWI3; by sequence model)
- Bifidobacterium longum (strain NCC 2705): dapB, 4-hydroxy-tetrahydrodipicolinate reductase (Q8G526; by sequence model)
- Bifidobacterium longum subsp. infantis (strain ATCC 15697 / DSM 20088 / JCM 1222 / NCTC 11817 / S12): dapB, 4-hydroxy-tetrahydrodipicolinate reductase (B7GUF6; by sequence model)
- Blochmanniella floridana: dapB, 4-hydroxy-tetrahydrodipicolinate reductase (Q7VQK8; by sequence model)
- Blochmanniella pennsylvanica (strain BPEN): dapB, 4-hydroxy-tetrahydrodipicolinate reductase (Q493S0; by sequence model)
- Bordetella bronchiseptica (strain ATCC BAA-588 / NCTC 13252 / RB50) (Alcaligenes bronchisepticus): dapB, 4-hydroxy-tetrahydrodipicolinate reductase (Q7WGH5; by sequence model)
- Bordetella parapertussis (strain 12822 / ATCC BAA-587 / NCTC 13253): dapB, 4-hydroxy-tetrahydrodipicolinate reductase (Q7W510; by sequence model)
- Bordetella pertussis (strain Tohama I / ATCC BAA-589 / NCTC 13251): dapB, 4-hydroxy-tetrahydrodipicolinate reductase (Q9X6Y9; by sequence model)
- Brachyspira hyodysenteriae (strain ATCC 49526 / WA1): dapB, 4-hydroxy-tetrahydrodipicolinate reductase (C0R175; by sequence model)
- Bradyrhizobium diazoefficiens (strain JCM 10833 / BCRC 13528 / IAM 13628 / NBRC 14792 / USDA 110): dapB, 4-hydroxy-tetrahydrodipicolinate reductase (Q89WK2; by sequence model)
- Bradyrhizobium sp. (strain BTAi1 / ATCC BAA-1182): dapB, 4-hydroxy-tetrahydrodipicolinate reductase (A5E8K0; by sequence model)
- Bradyrhizobium sp. (strain ORS 278): dapB, 4-hydroxy-tetrahydrodipicolinate reductase (A4YJP9; by sequence model)
- Brucella abortus (strain 2308): dapB, 4-hydroxy-tetrahydrodipicolinate reductase (Q2YJN7; by sequence model)
- Brucella abortus biovar 1 (strain 9-941): dapB, 4-hydroxy-tetrahydrodipicolinate reductase (Q576R4; by sequence model)
- Brucella melitensis biotype 1 (strain ATCC 23456 / CCUG 17765 / NCTC 10094 / 16M): dapB, 4-hydroxy-tetrahydrodipicolinate reductase (Q8YDC8; by sequence model)
- Brucella suis biovar 1 (strain 1330): dapB, 4-hydroxy-tetrahydrodipicolinate reductase (Q8FV07; by sequence model)
- Buchnera aphidicola subsp. Acyrthosiphon pisum (strain 5A): dapB, 4-hydroxy-tetrahydrodipicolinate reductase (B8D8U7; by sequence model)
- Buchnera aphidicola subsp. Acyrthosiphon pisum (strain APS) (Acyrthosiphon pisum symbiotic bacterium): dapB, 4-hydroxy-tetrahydrodipicolinate reductase (P57246; by sequence model)
- Buchnera aphidicola subsp. Acyrthosiphon pisum (strain Tuc7): dapB, 4-hydroxy-tetrahydrodipicolinate reductase (B8D751; by sequence model)
- Buchnera aphidicola subsp. Baizongia pistaciae (strain Bp): dapB, 4-hydroxy-tetrahydrodipicolinate reductase (P59474; by sequence model)
- Buchnera aphidicola subsp. Cinara cedri (strain Cc): dapB, 4-hydroxy-tetrahydrodipicolinate reductase (Q057Y0; by sequence model)
- Buchnera aphidicola subsp. Schizaphis graminum (strain Sg): dapB, 4-hydroxy-tetrahydrodipicolinate reductase (Q8K9Z5; by sequence model)
- Burkholderia ambifaria (strain ATCC BAA-244 / DSM 16087 / CCUG 44356 / LMG 19182 / AMMD) (Burkholderia cepacia (strain AMMD)): dapB, 4-hydroxy-tetrahydrodipicolinate reductase (Q0BIB8; by sequence model)
- Burkholderia ambifaria (strain MC40-6): dapB, 4-hydroxy-tetrahydrodipicolinate reductase (B1YT08; by sequence model)
- Burkholderia cenocepacia (strain ATCC BAA-245 / DSM 16553 / LMG 16656 / NCTC 13227 / J2315 / CF5610) (Burkholderia cepacia (strain J2315)): dapB, 4-hydroxy-tetrahydrodipicolinate reductase (B4EEW4; by sequence model)
- Burkholderia cenocepacia (strain HI2424): dapB, 4-hydroxy-tetrahydrodipicolinate reductase (A0K4H7; by sequence model)
- Burkholderia lata (strain ATCC 17760 / DSM 23089 / LMG 22485 / NCIMB 9086 / R18194 / 383): dapB, 4-hydroxy-tetrahydrodipicolinate reductase (Q39JM8; by sequence model)
- Burkholderia mallei (strain ATCC 23344): dapB, 4-hydroxy-tetrahydrodipicolinate reductase (Q62H17; by sequence model)
- Burkholderia mallei (strain NCTC 10229): dapB, 4-hydroxy-tetrahydrodipicolinate reductase (A2S5J7; by sequence model)
- Burkholderia mallei (strain NCTC 10247): dapB, 4-hydroxy-tetrahydrodipicolinate reductase (A3MPI2; by sequence model)
- Burkholderia mallei (strain SAVP1): dapB, 4-hydroxy-tetrahydrodipicolinate reductase (A1V0H0; by sequence model)
- Burkholderia multivorans (strain ATCC 17616 / 249): dapB, 4-hydroxy-tetrahydrodipicolinate reductase (A9AHB2; by sequence model)
- Burkholderia orbicola (strain AU 1054): dapB, 4-hydroxy-tetrahydrodipicolinate reductase (Q1BZ73; by sequence model)
- Burkholderia orbicola (strain MC0-3): dapB, 4-hydroxy-tetrahydrodipicolinate reductase (B1JVG6; by sequence model)
- Burkholderia pseudomallei (strain 1106a): dapB, 4-hydroxy-tetrahydrodipicolinate reductase (A3NZB9; by sequence model)
- Burkholderia pseudomallei (strain 1710b): dapB, 4-hydroxy-tetrahydrodipicolinate reductase (Q3JNM7; by sequence model)
- Burkholderia pseudomallei (strain 668): dapB, 4-hydroxy-tetrahydrodipicolinate reductase (A3NDK8; by sequence model)
- Burkholderia pseudomallei (strain K96243): dapB, 4-hydroxy-tetrahydrodipicolinate reductase (Q63QT3; by sequence model)
- Burkholderia thailandensis (strain ATCC 700388 / DSM 13276 / CCUG 48851 / CIP 106301 / E264): dapB, 4-hydroxy-tetrahydrodipicolinate reductase (Q2SZ94; by sequence model)
- Burkholderia vietnamiensis (strain G4 / LMG 22486) (Burkholderia cepacia (strain R1808)): dapB, 4-hydroxy-tetrahydrodipicolinate reductase (A4JBH8; by sequence model)
- Caldanaerobacter subterraneus subsp. tengcongensis (strain DSM 15242 / JCM 11007 / NBRC 100824 / MB4) (Thermoanaerobacter tengcongensis): dapB, 4-hydroxy-tetrahydrodipicolinate reductase (Q8RBI6; by sequence model)
- Campylobacter concisus (strain 13826): dapB, 4-hydroxy-tetrahydrodipicolinate reductase (A7ZB70; by sequence model)
- Campylobacter curvus (strain 525.92): dapB, 4-hydroxy-tetrahydrodipicolinate reductase (A7GWC2; by sequence model)
- Campylobacter fetus subsp. fetus (strain 82-40): dapB, 4-hydroxy-tetrahydrodipicolinate reductase (A0RMR7; by sequence model)
- Campylobacter hominis (strain ATCC BAA-381 / DSM 21671 / CCUG 45161 / LMG 19568 / NCTC 13146 / CH001A): dapB, 4-hydroxy-tetrahydrodipicolinate reductase (A7I316; by sequence model)
- Campylobacter jejuni (strain RM1221): dapB, 4-hydroxy-tetrahydrodipicolinate reductase (Q5HWX1; by sequence model)
- Campylobacter jejuni subsp. doylei (strain ATCC BAA-1458 / RM4099 / 269.97): dapB, 4-hydroxy-tetrahydrodipicolinate reductase (A7H1R4; by sequence model)
- Campylobacter jejuni subsp. jejuni serotype O:2 (strain ATCC 700819 / NCTC 11168): dapB, 4-hydroxy-tetrahydrodipicolinate reductase (Q9PIT2; by sequence model)
- Campylobacter jejuni subsp. jejuni serotype O:23/36 (strain 81-176): dapB, 4-hydroxy-tetrahydrodipicolinate reductase (A1VXS5; by sequence model)
- Campylobacter jejuni subsp. jejuni serotype O:6 (strain 81116 / NCTC 11828): dapB, 4-hydroxy-tetrahydrodipicolinate reductase (A8FJZ8; by sequence model)
- Campylobacter lari (strain RM2100 / D67 / ATCC BAA-1060): dapB, 4-hydroxy-tetrahydrodipicolinate reductase (B9KDT6; by sequence model)
- Carboxydothermus hydrogenoformans (strain ATCC BAA-161 / DSM 6008 / Z-2901): dapB, 4-hydroxy-tetrahydrodipicolinate reductase (Q3ACY8; by sequence model)
- Caulobacter vibrioides (strain ATCC 19089 / CIP 103742 / CB 15) (Caulobacter crescentus): dapB, 4-hydroxy-tetrahydrodipicolinate reductase (Q9A2L1; by sequence model)
- Cereibacter sphaeroides (strain ATCC 17023 / DSM 158 / JCM 6121 / CCUG 31486 / LMG 2827 / NBRC 12203 / NCIMB 8253 / ATH 2.4.1.) (Rhodobacter sphaeroides): dapB, 4-hydroxy-tetrahydrodipicolinate reductase (Q3IYU4; by sequence model)
- Cereibacter sphaeroides (strain ATCC 17025 / ATH 2.4.3) (Rhodobacter sphaeroides): dapB, 4-hydroxy-tetrahydrodipicolinate reductase (A4WWP7; by sequence model)
- Cereibacter sphaeroides (strain ATCC 17029 / ATH 2.4.9) (Rhodobacter sphaeroides): dapB, 4-hydroxy-tetrahydrodipicolinate reductase (A3PNF3; by sequence model)
- Cereibacter sphaeroides (strain KD131 / KCTC 12085) (Rhodobacter sphaeroides): dapB, 4-hydroxy-tetrahydrodipicolinate reductase (B9KP40; by sequence model)
- Chelativorans sp. (strain BNC1): dapB, 4-hydroxy-tetrahydrodipicolinate reductase (Q11CB4; by sequence model)
- Chlamydia abortus (strain DSM 27085 / S26/3) (Chlamydophila abortus): dapB, 4-hydroxy-tetrahydrodipicolinate reductase (Q5L5G4; by sequence model)
- Chlamydia caviae (strain ATCC VR-813 / DSM 19441 / 03DC25 / GPIC) (Chlamydophila caviae): dapB, 4-hydroxy-tetrahydrodipicolinate reductase (Q822G7; by sequence model)
- Chlamydia felis (strain Fe/C-56) (Chlamydophila felis): dapB, 4-hydroxy-tetrahydrodipicolinate reductase (Q255G3; by sequence model)
- Chlamydia muridarum (strain MoPn / Nigg): dapB, 4-hydroxy-tetrahydrodipicolinate reductase (Q9PK30; by sequence model)
- Chlamydia pneumoniae (Chlamydophila pneumoniae): dapB, 4-hydroxy-tetrahydrodipicolinate reductase (Q9Z6L2; by sequence model)
- Chlamydia trachomatis serovar A (strain ATCC VR-571B / DSM 19440 / HAR-13): dapB, 4-hydroxy-tetrahydrodipicolinate reductase (Q3KLZ2; by sequence model)
- Chlamydia trachomatis serovar D (strain ATCC VR-885 / DSM 19411 / UW-3/Cx): dapB, 4-hydroxy-tetrahydrodipicolinate reductase (O84369; by sequence model)
- Chlorobaculum parvum (strain DSM 263 / NCIMB 8327) (Chlorobium vibrioforme subsp. thiosulfatophilum): dapB, 4-hydroxy-tetrahydrodipicolinate reductase (B3QKY9; by sequence model)
- Chlorobaculum tepidum (strain ATCC 49652 / DSM 12025 / NBRC 103806 / TLS) (Chlorobium tepidum): dapB, 4-hydroxy-tetrahydrodipicolinate reductase (Q8KBD8; by sequence model)
- Chlorobium chlorochromatii (strain CaD3): dapB, 4-hydroxy-tetrahydrodipicolinate reductase (Q3APL9; by sequence model)
- Chlorobium limicola (strain DSM 245 / NBRC 103803 / 6330): dapB, 4-hydroxy-tetrahydrodipicolinate reductase (B3EG74; by sequence model)
- Chlorobium luteolum (strain DSM 273 / BCRC 81028 / 2530) (Pelodictyon luteolum): dapB, 4-hydroxy-tetrahydrodipicolinate reductase (Q3B619; by sequence model)
- Chlorobium phaeobacteroides (strain BS1): dapB, 4-hydroxy-tetrahydrodipicolinate reductase (B3EN04; by sequence model)
- Chlorobium phaeobacteroides (strain DSM 266 / SMG 266 / 2430): dapB, 4-hydroxy-tetrahydrodipicolinate reductase (A1BI80; by sequence model)
- Chlorobium phaeovibrioides (strain DSM 265 / 1930) (Prosthecochloris vibrioformis (strain DSM 265)): dapB, 4-hydroxy-tetrahydrodipicolinate reductase (A4SD53; by sequence model)
- Chloroherpeton thalassium (strain ATCC 35110 / GB-78): dapB, 4-hydroxy-tetrahydrodipicolinate reductase (B3QYM8; by sequence model)
- Christiangramia forsetii (strain DSM 17595 / CGMCC 1.15422 / KT0803) (Gramella forsetii): dapB, 4-hydroxy-tetrahydrodipicolinate reductase (A0LZI4; by sequence model)
- Chromobacterium violaceum (strain ATCC 12472 / DSM 30191 / JCM 1249 / CCUG 213 / NBRC 12614 / NCIMB 9131 / NCTC 9757 / MK): dapB, 4-hydroxy-tetrahydrodipicolinate reductase (Q7NX34; by sequence model)
- Chromohalobacter israelensis (strain ATCC BAA-138 / DSM 3043 / CIP 106854 / NCIMB 13768 / 1H11) (Chromohalobacter salexigens): dapB, 4-hydroxy-tetrahydrodipicolinate reductase (Q1QSX7; by sequence model)
- Citrifermentans bemidjiense (strain ATCC BAA-1014 / DSM 16622 / JCM 12645 / Bem) (Geobacter bemidjiensis): dapB, 4-hydroxy-tetrahydrodipicolinate reductase (B5EGX3; by sequence model)
- Citrobacter koseri (strain ATCC BAA-895 / CDC 4225-83 / SGSC4696): dapB, 4-hydroxy-tetrahydrodipicolinate reductase (A8ALS4; by sequence model)
- Clavibacter michiganensis subsp. michiganensis (strain NCPPB 382): dapB, 4-hydroxy-tetrahydrodipicolinate reductase (A5CSN2; by sequence model)
- Clavibacter sepedonicus (Clavibacter michiganensis subsp. sepedonicus): dapB, 4-hydroxy-tetrahydrodipicolinate reductase (B0RGX5; by sequence model)
- Clostridium acetobutylicum (strain ATCC 824 / DSM 792 / JCM 1419 / IAM 19013 / LMG 5710 / NBRC 13948 / NRRL B-527 / VKM B-1787 / 2291 / W): dapB, 4-hydroxy-tetrahydrodipicolinate reductase (Q97GI8; by sequence model)
- Clostridium botulinum (strain Alaska E43 / Type E3): dapB, 4-hydroxy-tetrahydrodipicolinate reductase (B2V5A9; by sequence model)
- Clostridium botulinum (strain Eklund 17B / Type B): dapB, 4-hydroxy-tetrahydrodipicolinate reductase (B2TS69; by sequence model)
- Clostridium novyi (strain NT): dapB, 4-hydroxy-tetrahydrodipicolinate reductase (A0PZM2; by sequence model)
- Clostridium perfringens (strain 13 / Type A): dapB, 4-hydroxy-tetrahydrodipicolinate reductase (Q8XJ55; by sequence model)
- Clostridium perfringens (strain ATCC 13124 / DSM 756 / JCM 1290 / NCIMB 6125 / NCTC 8237 / Type A): dapB, 4-hydroxy-tetrahydrodipicolinate reductase (Q0TP54; by sequence model)
- Clostridium perfringens (strain SM101 / Type A): dapB, 4-hydroxy-tetrahydrodipicolinate reductase (Q0SRS4; by sequence model)
- Clostridium tetani (strain Massachusetts / E88): dapB, 4-hydroxy-tetrahydrodipicolinate reductase (Q891S2; by sequence model)
- Colwellia psychrerythraea (strain 34H / ATCC BAA-681) (Vibrio psychroerythus): dapB, 4-hydroxy-tetrahydrodipicolinate reductase (Q47YI6; by sequence model)
- Corynebacterium aurimucosum (strain ATCC 700975 / DSM 44827 / CIP 107346 / CN-1) (Corynebacterium nigricans): dapB, 4-hydroxy-tetrahydrodipicolinate reductase (C3PH06; by sequence model)
- Corynebacterium diphtheriae (strain ATCC 700971 / NCTC 13129 / Biotype gravis): dapB, 4-hydroxy-tetrahydrodipicolinate reductase (Q6NGP2; by sequence model)
- Corynebacterium efficiens (strain DSM 44549 / YS-314 / AJ 12310 / JCM 11189 / NBRC 100395): dapB, 4-hydroxy-tetrahydrodipicolinate reductase (Q8RQN0; by sequence model)
- Corynebacterium glutamicum (strain ATCC 13032 / DSM 20300 / JCM 1318 / BCRC 11384 / CCUG 27702 / LMG 3730 / NBRC 12168 / NCIMB 10025 / NRRL B-2784 / 534): dapB, 4-hydroxy-tetrahydrodipicolinate reductase (P40110; by sequence model)
- Corynebacterium glutamicum (strain R): dapB, 4-hydroxy-tetrahydrodipicolinate reductase (A4QEY0; by sequence model)
- Corynebacterium jeikeium (strain K411): dapB, 4-hydroxy-tetrahydrodipicolinate reductase (Q4JV62; by sequence model)
- Corynebacterium urealyticum (strain ATCC 43042 / DSM 7109): dapB, 4-hydroxy-tetrahydrodipicolinate reductase (B1VDC2; by sequence model)
- Coxiella burnetii (strain CbuG_Q212) (Coxiella burnetii (strain Q212)): dapB, 4-hydroxy-tetrahydrodipicolinate reductase (B6J2F3; by sequence model)
- Coxiella burnetii (strain CbuK_Q154) (Coxiella burnetii (strain Q154)): dapB, 4-hydroxy-tetrahydrodipicolinate reductase (B6J4U6; by sequence model)
- Coxiella burnetii (strain Dugway 5J108-111): dapB, 4-hydroxy-tetrahydrodipicolinate reductase (A9KC25; by sequence model)
- Coxiella burnetii (strain RSA 331 / Henzerling II): dapB, 4-hydroxy-tetrahydrodipicolinate reductase (A9NA71; by sequence model)
- Coxiella burnetii (strain RSA 493 / Nine Mile phase I): dapB, 4-hydroxy-tetrahydrodipicolinate reductase (P24703; by sequence model)
- Cronobacter sakazakii (strain ATCC BAA-894) (Enterobacter sakazakii): dapB, 4-hydroxy-tetrahydrodipicolinate reductase (A7MI96; by sequence model)
- Cupriavidus metallidurans (strain ATCC 43123 / DSM 2839 / NBRC 102507 / CH34) (Ralstonia metallidurans): dapB, 4-hydroxy-tetrahydrodipicolinate reductase (Q1LJ29; by sequence model)
- Cupriavidus necator (strain ATCC 17699 / DSM 428 / KCTC 22496 / NCIMB 10442 / H16 / Stanier 337) (Ralstonia eutropha): dapB, 4-hydroxy-tetrahydrodipicolinate reductase (Q0K705; by sequence model)
- Cupriavidus pinatubonensis (strain JMP 134 / LMG 1197) (Cupriavidus necator (strain JMP 134)): dapB, 4-hydroxy-tetrahydrodipicolinate reductase (Q46XD7; by sequence model)
- Cupriavidus taiwanensis (strain DSM 17343 / BCRC 17206 / CCUG 44338 / CIP 107171 / LMG 19424 / R1) (Ralstonia taiwanensis (strain LMG 19424)): dapB, 4-hydroxy-tetrahydrodipicolinate reductase (B3R6R4; by sequence model)
- Cutibacterium acnes (strain DSM 16379 / KPA171202) (Propionibacterium acnes): dapB, 4-hydroxy-tetrahydrodipicolinate reductase (Q6A7P7; by sequence model)
- Cyanothece sp. (strain PCC 7425 / ATCC 29141): dapB, 4-hydroxy-tetrahydrodipicolinate reductase (B8HRK9; by sequence model)
- Dechloromonas aromatica (strain RCB): dapB, 4-hydroxy-tetrahydrodipicolinate reductase (Q47HI9; by sequence model)
- Dehalococcoides mccartyi (strain ATCC BAA-2100 / JCM 16839 / KCTC 5957 / BAV1): dapB, 4-hydroxy-tetrahydrodipicolinate reductase (A5FQT3; by sequence model)
- Dehalococcoides mccartyi (strain ATCC BAA-2266 / KCTC 15142 / 195) (Dehalococcoides ethenogenes (strain 195)): dapB, 4-hydroxy-tetrahydrodipicolinate reductase (Q3Z7V5; by sequence model)
- Dehalococcoides mccartyi (strain CBDB1): dapB, 4-hydroxy-tetrahydrodipicolinate reductase (Q3ZXV5; by sequence model)
- Desulfitobacterium hafniense (strain DSM 10664 / DCB-2): dapB, 4-hydroxy-tetrahydrodipicolinate reductase (B8FQZ3; by sequence model)
- Desulfitobacterium hafniense (strain Y51): dapB, 4-hydroxy-tetrahydrodipicolinate reductase (Q24UK0; by sequence model)
- Desulfotalea psychrophila (strain LSv54 / DSM 12343): dapB, 4-hydroxy-tetrahydrodipicolinate reductase (Q6AR64; by sequence model)
- Desulfovibrio desulfuricans (strain ATCC 27774 / DSM 6949 / MB): dapB, 4-hydroxy-tetrahydrodipicolinate reductase (B8J0P9; by sequence model)
- Dictyoglomus thermophilum (strain ATCC 35947 / DSM 3960 / H-6-12): dapB, 4-hydroxy-tetrahydrodipicolinate reductase (B5YEB2; by sequence model)
- Dictyoglomus turgidum (strain DSM 6724 / Z-1310): dapB, 4-hydroxy-tetrahydrodipicolinate reductase (B8E2S7; by sequence model)
